A compound

Properties
Formula: C28H48O
Exact mass: 400.3705
Mol weight: 400.68

Reactions
Campest-4-en-3-one + NADPH + H+ <=> this compound + NADP+ (R07429, EC 1.3.1.22)
this compound + Oxygen + [Reduced NADPH---hemoprotein reductase] <=> 22alpha-Hydroxy-5alpha-campestan-3-one + [Oxidized NADPH---hemoprotein reductase] + H2O (R07453, EC 1.14.14.178, 1.14.13.-)
this compound <=> Campestanol (R07466)

Pathways
Brassinosteroid biosynthesis (map00905)
Metabolic pathways (map01100)
Biosynthesis of secondary metabolites (map01110)

Classification
Lipids > ST  Sterol lipids > ST01 Sterols > ST0103 Ergosterols and C24-methyl derivatives

This compound is 5alpha-Campestan-3-one.
KEGG compound C15786
Also called: (24R)-5alpha-Ergostan-3-one

Cross-references
PubChem: 47205111
ChEBI: 18533
LIPIDMAPS: LMST01030123
J-GLOBAL: J2.796.413C
